Possible Homo sapiens genes, matched automatically to the figure's text: EGFR, PFKFB3, CREB1

Caption: Model describing the putative mechanism of synergetic interaction between PFK158 and erlotinib in WT and mutEGFR NSCLC cell lines. In mutEGFR cells, chronic inhibition of EGFR signaling by erlotinib promotes reactivation of the MAPK pathway thereby stimulating PFKFB3 transcription via CREB1 binding to the PFKFB3 promoter. Enhanced PFKFB3 transcription compensates for the loss of protein because of targeted degradation by the proteasome and promotes cell survival. In WT-EGFR cells, prolonged erlotinib exposure stimulates EGFR signaling which, in turn, up-regulates PFKFB3 expression by an unknown mechanism and promotes cell survival. PFKFB3 inhibition with PFK158 blocks the prosurvival function of PFKFB3 resulting in a marked increase in cytotoxicity when used in combination with erlotinib. Solid arrows indicate established direct regulations of downstream targets. Dashed arrows indicate indirect activation where intermediate steps are involved but are not specified in this schematic.
Paper: Increased 6-phosphofructo-2-kinase/fructose-2,6-bisphosphatase-3 activity in response to EGFR signaling contributes to non–small cell lung cancer cell survival. Nadiia Lypova, et al. J Biol Chem. 2019 Jul 5;294(27):10530-10543. PMC6615683, F6
Pathway figure: Model describing the putative mechanism of synergetic interaction between PFK158 and erlotinib in WT and mutEGFR NSCLC cell lines
